Organism: Saccharomyces cerevisiae S288C

Components:
- copper cation (CHEBI:23378), 4 copies
- FET3 (Iron transport multicopper oxidase FET3, UniProt P38993), 1 copy
- FTR1 (Plasma membrane iron permease, UniProt P40088)

Ligands: Fe(II) (CHEBI:29033); Fe(III) (CHEBI:29034)
EC: 1.-.-.-
Evidence: physical interaction evidence used in manual assertion (ECO:0000353); intact:EBI-926334
References: PMID 10608875, PMID 16522632, PMID 16700543, PMID 9413439

Complex: FET3-FTR1 high affinity iron permease complex
Complex Portal accession: CPX-868
Also called: FTR1/FES3 permease oxidase complex

High affinity iron uptake complex present in the plasma membrane. The complex forms in the endoplasmic reticulum and then traffics to the plasma membrane. Environmental ferric iron (Fe(III), Fe3+) is mobilized by reduction to ferrous ion (Fe(II), Fe2+) by surface metalloreductases such as FRE1 (P32791), followed by oxidation to Fe(III) by FET3. This FET3-bound Fe(III) is the substrate for permeation facilitated by FTR1.

Properties: FET3 and FTR1 interact through specific sequence motifs localized in both the exocellular and cytoplasmic domains. The cytoplasmic motifs are required for the trafficking of the two proteins to the plasma membrane.

Gene Ontology: high-affinity ferric iron uptake transmembrane transporter activity (GO:0015092); high-affinity iron permease complex (GO:0033573); ferric iron import across cell outer membrane (GO:0098706); ferroxidase activity (GO:0004322); ferrous iron binding (GO:0008198); ferric iron binding (GO:0008199); plasma membrane (GO:0005886)